Ortholog: Orthopoxvirus E3 ubiquitin-protein ligase p28
KEGG ortholog K26506
Symbol: p28
EC: 2.3.2.27

[Functional classification]
KEGG Orthology (KO) > Brite Hierarchies > Viral protein families > Viral proteins
Enzymes > 2. Transferases > 2.3  Acyltransferases > 2.3.2  Aminoacyltransferases > 2.3.2.27  RING-type E3 ubiquitin transferase
Viral proteins > dsDNA viruses > Poxviridae

[References]
Huang J et al. The poxvirus p28 virulence factor is an E3 ubiquitin ligase. J Biol Chem 279:54110-6 (2004) PMID:15496420
